(−)-epicatechin anticancer activity in MDA-MB-231 and MCF-7 cells
Apoptosis Induced by (−)-Epicatechin in Human Breast Cancer Cells is Mediated by Reactive Oxygen Species. Fernando Pereyra-Vergara, et al. Molecules. 2020 Mar;25(5):1020. PMC7179206, F6

Schematic representation of (−)-epicatechin anticancer activity in MDA-MB-231 and MCF-7 cells. The anticancer effect in MDA-MB-231 cells was possibly triggered through TRAIL receptor interaction (DR4/DR5) and its upregulation. This extrinsic pathway activation was enhanced through the intrinsic pathway, resulting in caspases-dependent apoptosis and enhanced by the modulating of inhibitors of apoptosis by Smac/Diablo and HtrA2/Omi (continuous arrow). In MCF-7 cells, an anticancer effect was evident through the interaction with another receptor, the modulation of cellular kinases, and the upregulation of pro-apoptotic proteins such as Bad and Bax. This Bad and Bax upregulation induced the leak of cytochrome C, Smac/Diablo, and HtrA2/Omi into the cytoplasm, activating apoptosis through the intrinsic pathway. These mechanisms are tightly related to ROS generation (dashes arrow). (Arrows indicate activation, ⊥ indicates inhibition).

Candidate Homo sapiens genes, from OCR of the figure and alias matching: HTRA2, BAD, BAX
